ModelSEED biochemistry: EC 2.6.1 (part 2 of 4)

359 reactions.

L-Glutamate + Phenylpyruvate <=> 2-Oxoglutarate + L-Phenylalanine
  phenylalanine transaminase, rxn38254; EC 2.6.1.1, 2.6.1.5, 2.6.1.57, 2.6.1.58, 2.6.1.9; dG'0 0.0 +/- 0.0 kcal/mol (openTECR); KEGG R00694; MetaCyc PHEAMINOTRANS-RXN, RXN-10814; BiGG ARO9_1, PHETA1; Rhea 25152, 25153, 25154, 25155; also called L-Phenylalanine:2-oxoglutarate aminotransferase; L-phenylalanine aminotransferase; aminotransferase; phenylalanine aminotransferase; obsolete duplicate of rxn00493, rxn21134, rxn28060
2-Oxoglutarate + L-Alanine <=> Pyruvate + L-Glutamate
  L-Alanine:2-oxoglutarate aminotransferase, rxn00191; EC 2.6.1.2; dG'0 0.2 +/- 0.2 kcal/mol (openTECR); KEGG R00258; MetaCyc ALANINE-AMINOTRANSFERASE-RXN, RXN-13698; BiGG ALATA_L, ALATA_Lm, YDR111C, YLR089C; Rhea 19453, 19454, 19455, 19456; also called ALT; Alanine aminotransferase; Alanine transaminase; GPT
2-Oxoglutarate + L-Alanine <=> Pyruvate + L-Glutamate
  Alanine aminotransferase, rxn27697; EC 2.6.1.2; dG'0 0.2 +/- 0.2 kcal/mol (openTECR); KEGG R00258; MetaCyc ALANINE-AMINOTRANSFERASE-RXN, RXN-13698; BiGG ALATA_L, ALATA_Lm, YDR111C, YLR089C; Rhea 19453, 19454, 19455, 19456; also called ALT; Alanine transaminase; GPT; GPT (ambiguous); obsolete duplicate of rxn00191, rxn27698, rxn31211, rxn38028, rxn38029
2-Oxoglutarate + L-Alanine <=> Pyruvate + L-Glutamate
  glutamic-pyruvic aminotransferase, rxn27698; EC 2.6.1.2; dG'0 0.2 +/- 0.2 kcal/mol (openTECR); KEGG R00258; MetaCyc ALANINE-AMINOTRANSFERASE-RXN, RXN-13698; BiGG ALATA_L, ALATA_Lm, YDR111C, YLR089C; Rhea 19453, 19454, 19455, 19456; also called ALT; Alanine aminotransferase; Alanine transaminase; GPT; obsolete duplicate of rxn00191, rxn27697, rxn31211, rxn38028, rxn38029
2-Oxoglutarate + L-Alanine <=> Pyruvate + L-Glutamate
  alanine aminotransferase, putative, rxn31211; EC 2.6.1.2; dG'0 0.2 +/- 0.2 kcal/mol (openTECR); KEGG R00258; MetaCyc ALANINE-AMINOTRANSFERASE-RXN, RXN-13698; BiGG ALATA_L, ALATA_Lm, YDR111C, YLR089C; Rhea 19453, 19454, 19455, 19456; also called ALT; Alanine aminotransferase; Alanine transaminase; GPT; obsolete duplicate of rxn00191, rxn27697, rxn27698, rxn38028, rxn38029
Pyruvate + L-Glutamate <=> 2-Oxoglutarate + Alanine
  Glutamate-Pyruvate Aminotransferase, rxn33940; EC 2.6.1.2; dG'0 -0.2 +/- 0.2 kcal/mol (openTECR)
2-Oxoglutarate + L-Alanine <=> Pyruvate + L-Glutamate
  GPT, rxn38028; EC 2.6.1.2; dG'0 0.2 +/- 0.2 kcal/mol (openTECR); KEGG R00258; MetaCyc ALANINE-AMINOTRANSFERASE-RXN, RXN-13698; BiGG ALATA_L, ALATA_Lm, YDR111C, YLR089C; Rhea 19453, 19454, 19455, 19456; also called ALT; Alanine aminotransferase; Alanine transaminase; GPT (ambiguous); obsolete duplicate of rxn00191, rxn27697, rxn27698, rxn31211, rxn38029
2-Oxoglutarate + L-Alanine <=> Pyruvate + L-Glutamate
  GPT, rxn38029; EC 2.6.1.2; dG'0 0.2 +/- 0.2 kcal/mol (openTECR); KEGG R00258; MetaCyc ALANINE-AMINOTRANSFERASE-RXN, RXN-13698; BiGG ALATA_L, ALATA_Lm, YDR111C, YLR089C; Rhea 19453, 19454, 19455, 19456; also called ALT; Alanine aminotransferase; Alanine transaminase; GPT (ambiguous); obsolete duplicate of rxn00191, rxn27697, rxn27698, rxn31211, rxn38028
2-Oxoglutarate + Glycine <=> L-Glutamate + Glyoxalate
  Glycine:2-oxoglutarate aminotransferase, rxn00275; EC 2.6.1.4, 2.6.1.44; dG'0 1.9 +/- 0.4 kcal/mol (eQuilibrator); KEGG R00372; MetaCyc GLYCINE-AMINOTRANSFERASE-RXN; Rhea 14089, 14090, 14091, 14092; also called Glycine aminotransferase; L-glutamate:glyoxylate aminotransferase; glutamic-glyoxylic transaminase; glycine aminotransferase
2-Oxoglutarate + Glycine <=> L-Glutamate + Glyoxalate
  glyoxylate-glutamate aminotransferase, rxn27909; EC 2.6.1.4, 2.6.1.44; dG'0 1.9 +/- 0.4 kcal/mol (eQuilibrator); KEGG R00372; MetaCyc GLYCINE-AMINOTRANSFERASE-RXN; Rhea 14089, 14090, 14091, 14092; also called Glycine aminotransferase; Glycine:2-oxoglutarate aminotransferase; L-glutamate:glyoxylate aminotransferase; glutamic-glyoxylic transaminase; obsolete duplicate of rxn00275, rxn32307, rxn35212
2-Oxoglutarate + Glycine <=> L-Glutamate + Glyoxalate
  Glycine aminotransferase, rxn32307; EC 2.6.1.4, 2.6.1.44; dG'0 1.9 +/- 0.4 kcal/mol (eQuilibrator); KEGG R00372; MetaCyc GLYCINE-AMINOTRANSFERASE-RXN; Rhea 14089, 14090, 14091, 14092; also called Glycine:2-oxoglutarate aminotransferase; L-glutamate:glyoxylate aminotransferase; glutamic-glyoxylic transaminase; glycine transaminase; obsolete duplicate of rxn00275, rxn27909, rxn35212
L-Glutamate + Glyoxalate <=> 2-Oxoglutarate + Glycine
  glycine transaminase, rxn35212; EC 2.6.1.4, 2.6.1.44; dG'0 -1.9 +/- 0.4 kcal/mol (eQuilibrator); KEGG R00372; MetaCyc GLYCINE-AMINOTRANSFERASE-RXN; Rhea 14089, 14090, 14091, 14092; also called Glycine aminotransferase; Glycine:2-oxoglutarate aminotransferase; L-glutamate:glyoxylate aminotransferase; glutamic-glyoxylic transaminase; obsolete duplicate of rxn00275, rxn27909, rxn32307
L-Glutamate + 4-methylthio 2-oxobutyrate <=> 2-Oxoglutarate + L-Methionine
  R07396, rxn05108; EC 2.6.1.5, 2.6.1.57; dG'0 2.0 +/- 0.5 kcal/mol (eQuilibrator); KEGG R07396; MetaCyc RXN-14147; BiGG TYRTA2, UNK3; Rhea 25796, 25797, 25798, 25799; also called 2-keto-4-methylthiobutyrate transamination
L-Tyrosine + 4-methylthio 2-oxobutyrate <=> L-Methionine + p-hydroxyphenylpyruvate
  methionine aminotransferase, rxn11208; EC 2.6.1.5; dG'0 2.1 +/- 0.7 kcal/mol (eQuilibrator); Rhea 47084, 47085, 47086, 47087; also called Aminotransferase
4-methylthio 2-oxobutyrate + Amino-Acids-20 <=> L-Methionine + Keto-Acid
  R15-RXN.d, rxn28133; EC 2.6.1.5; not balanced as written (CPDFORMERROR)
L-Glutamate + 4-methylthio 2-oxobutyrate <=> 2-Oxoglutarate + L-Methionine
  -, rxn32249; EC 2.6.1.5, 2.6.1.57; dG'0 2.0 +/- 0.5 kcal/mol (eQuilibrator); KEGG R07396; MetaCyc RXN-14147; BiGG TYRTA2, UNK3; Rhea 25796, 25797, 25798, 25799; also called 2-keto-4-methylthiobutyrate transamination; obsolete duplicate of rxn05108
2-Oxoglutarate + L-Kynurenine <=> L-Glutamate + 4-(2-Aminophenyl)-2,4-dioxobutanoate
  L-Kynurenine:2-oxoglutarate aminotransferase, rxn01435; EC 2.6.1.7; dG'0 -1.6 +/- 0.5 kcal/mol (eQuilibrator); KEGG R01956; MetaCyc 2.6.1.7-RXN; Rhea 20964, 20965, 20966, 20967
2-Oxoglutarate + 3-Hydroxy-L-kynurenine <=> L-Glutamate + 4-(2-Amino-3-hydroxyphenyl)-2,4-dioxobutanoate
  3-Hydroxy-L-kynurenine:2-oxoglutarate aminotransferase, rxn02912; EC 2.6.1.7; dG'0 -1.6 +/- 0.5 kcal/mol (eQuilibrator); KEGG R04171
2-Oxoglutarate + Kynurenine <=> L-Glutamate + 4-(2-Aminophenyl)-2,4-dioxobutanoate
  kynurenine-oxoglutarate transaminase, rxn17658; EC 2.6.1.7; dG'0 -1.6 +/- 0.5 kcal/mol (eQuilibrator); MetaCyc 2.6.1.7-RXN; also called L-kynurenine aminotransferase; L-kynurenine:2-oxoglutarate aminotransferase; kynurenine 2-oxoglutarate transaminase; kynurenine aminotransferase
2-Oxoglutarate + 3-Hydroxykynurenine <=> L-Glutamate + 4-(2-Amino-3-hydroxyphenyl)-2,4-dioxobutanoate
  3-hydroxy-L-kynurenine-oxoglutarate transaminase, rxn21079; EC 2.6.1.7; dG'0 -1.6 +/- 0.5 kcal/mol (eQuilibrator); MetaCyc RXN-10721; Rhea 65888, 65889, 65890, 65891
2-Oxoglutarate + Ornithine <=> L-Glutamate + 2-Oxo-5-aminovalerate
  2,5-Diaminopentanoate:2-oxoglutarate aminotransferase, rxn02325; EC 2.6.1.8; KEGG R03248; MetaCyc 25-DIAMINOVALERATE-AMINOTRANSFERASE-RXN; Rhea 16017, 16018, 16019, 16020; also called 2,5-diaminovalerate transaminase; diamino acid aminotransferase; diamino-acid transaminase
2-Oxoglutarate + Ornithine <=> L-Glutamate + 2-Oxo-5-aminovalerate
  2,5-Diaminopentanoate:2-oxoglutarate aminotransferase, rxn15393; EC 2.6.1.8; KEGG R03248; MetaCyc 25-DIAMINOVALERATE-AMINOTRANSFERASE-RXN; Rhea 16017, 16018, 16019, 16020; also called 2,5-diaminovalerate transaminase; diamino acid aminotransferase; diamino-acid transaminase; obsolete duplicate of rxn02325
2-Oxoglutarate + D-Ornithine <=> L-Glutamate + 2-Oxo-5-aminovalerate
  2,5-Diaminopentanoate:2-oxoglutarate aminotransferase, rxn15394; EC 2.6.1.8; dG'0 -0.6 +/- 0.7 kcal/mol (eQuilibrator); KEGG R03248
2-Oxoglutarate + (2S)-2,4-diaminopentanedioate <=> L-Glutamate + 4-amino-2-oxo-pentanedioate
  unnamed reaction, rxn41303; EC 2.6.1.8; dG'0 -1.5 +/- 0.5 kcal/mol (eQuilibrator); MetaCyc RXN-17554
2-Oxoglutarate + L-histidinol-phosphate <=> L-Glutamate + imidazole acetol-phosphate
  5-Amino-2-oxopentanoate:2-oxoglutarate aminotransferase, rxn02320; EC 2.6.1.9; dG'0 -2.0 +/- 0.0 kcal/mol (openTECR); KEGG R03243; MetaCyc HISTAMINOTRANS-RXN; BiGG HIS5, HSTPT, HSTPTr; Rhea 23744, 23745, 23746, 23747; also called Histidinol-phosphate aminotransferase; IAP transaminase; Imidazole acetol-phosphate transaminase; Imidazolylacetolphosphate aminotransferase; not balanced as written (MI:-:-1/H:1|CI:1)
L-Glutamate + imidazole acetol-phosphate <=> 2-Oxoglutarate + L-histidinol-phosphate
  Histidinol-phosphate aminotransferase, rxn27926; EC 2.6.1.9; dG'0 2.0 +/- 0.0 kcal/mol (openTECR); KEGG R03243; MetaCyc HISTAMINOTRANS-RXN; BiGG HIS5, HSTPT, HSTPTr; Rhea 23744, 23745, 23746, 23747; also called 5-Amino-2-oxopentanoate:2-oxoglutarate aminotransferase; IAP transaminase; Imidazole acetol-phosphate transaminase; Imidazolylacetolphosphate aminotransferase; not balanced as written (MI:-:1/H:-1|CI:-1); obsolete duplicate of rxn02320, rxn33284, rxn38148
L-Glutamate + imidazole acetol-phosphate <=> 2-Oxoglutarate + L-histidinol-phosphate
  HISTAMINOTRANS-RXN.d, rxn33284; EC 2.6.1.9; dG'0 2.0 +/- 0.0 kcal/mol (openTECR); KEGG R03243; MetaCyc HISTAMINOTRANS-RXN; BiGG HIS5, HSTPT, HSTPTr; Rhea 23744, 23745, 23746, 23747; also called 5-Amino-2-oxopentanoate:2-oxoglutarate aminotransferase; Histidinol-phosphate aminotransferase; IAP transaminase; Imidazole acetol-phosphate transaminase; not balanced as written (MI:-:1/H:-1|CI:-1); obsolete duplicate of rxn02320, rxn27926, rxn38148
L-Glutamate + imidazole acetol-phosphate <=> 2-Oxoglutarate + Histidonol Phosphate
  Histidinol Phosphate Aminotransferase, rxn33999; EC 2.6.1.9; not balanced as written (CPDFORMERROR)
L-Glutamate + imidazole acetol-phosphate <=> 2-Oxoglutarate + L-histidinol-phosphate
  HISTAMINOTRANS-RXN.e, rxn38148; EC 2.6.1.9; dG'0 2.0 +/- 0.0 kcal/mol (openTECR); KEGG R03243; MetaCyc HISTAMINOTRANS-RXN; BiGG HIS5, HSTPT, HSTPTr; Rhea 23744, 23745, 23746, 23747; also called 5-Amino-2-oxopentanoate:2-oxoglutarate aminotransferase; Histidinol-phosphate aminotransferase; IAP transaminase; Imidazole acetol-phosphate transaminase; not balanced as written (MI:-:1/H:-1|CI:-1); obsolete duplicate of rxn02320, rxn27926, rxn33284
2-Oxoglutarate + N-Acetylornithine <=> L-Glutamate + 2-Acetamido-5-oxopentanoate
  N2-Acetyl-L-ornithine:2-oxoglutarate aminotransferase, rxn01637; EC 2.6.1.11; KEGG R02283; MetaCyc ACETYLORNTRANSAM-RXN; BiGG ACOTA, ACOTAim, ARG8; Rhea 18049, 18050, 18051, 18052; also called 2-N-acetyl-L-ornithine:2-oxoglutarate 5-aminotransferase; ACOAT; Acetylornithine aminotransferase; N-acetylornithine aminotransferase
2-Oxoglutarate + N-Acetylornithine <=> L-Glutamate + 2-Acetamido-5-oxopentanoate
  ACETYLORNTRANSAM-RXN.d, rxn27671; EC 2.6.1.11; KEGG R02283; MetaCyc ACETYLORNTRANSAM-RXN; BiGG ACOTA, ACOTAim, ARG8; Rhea 18049, 18050, 18051, 18052; also called 2-N-acetyl-L-ornithine:2-oxoglutarate 5-aminotransferase; ACOAT; Acetylornithine aminotransferase; N-acetylornithine aminotransferase; obsolete duplicate of rxn01637, rxn30089
2-Oxoglutarate + N-Acetylornithine <=> L-Glutamate + 2-Acetamido-5-oxopentanoate
  Acetylornithine aminotransferase, mitochondrial, rxn30089; EC 2.6.1.11; KEGG R02283; MetaCyc ACETYLORNTRANSAM-RXN; BiGG ACOTA, ACOTAim, ARG8; Rhea 18049, 18050, 18051, 18052; also called 2-N-acetyl-L-ornithine:2-oxoglutarate 5-aminotransferase; ACOAT; Acetylornithine aminotransferase; N-acetylornithine aminotransferase; obsolete duplicate of rxn01637, rxn27671
Oxaloacetate + L-Alanine <=> Pyruvate + L-Aspartate
  L-alanine:oxaloacetate aminotransferase, rxn00282; EC 2.6.1.12; dG'0 2.5 +/- 0.2 kcal/mol (eQuilibrator); KEGG R00400
L-Alanine + 2-Oxo acid <=> Pyruvate + L-Amino acid
  L-Alanine:2-oxo-acid aminotransferase, rxn05951; EC 2.6.1.12; KEGG R01261
L-Alanine + 2-Oxo-carboxylates <=> Pyruvate + L-Amino-Acids
  alanine-oxo acid aminotransferase, rxn19081; EC 2.6.1.12; MetaCyc ALANINE--OXO-ACID-AMINOTRANSFERASE-RXN; also called L-alanine-alpha-keto acid aminotransferase; L-alanine:2-oxo-acid aminotransferase; alanine-keto acid aminotransferase; alanine-oxo-acid transaminase
2-Oxoglutarate + Ornithine <=> L-Glutamate + L-Glutamate5-semialdehyde
  L-Ornithine:2-oxo-acid aminotransferase, rxn00467; EC 2.6.1.13; KEGG R00667; MetaCyc ORNITHINE-GLU-AMINOTRANSFERASE-RXN, ORNITHINE-GLU-AMINOTRANSFORASE-RXN; Rhea 25160, 25161, 25162, 25163; also called ORNTA; Ornithine--oxo-glutarate aminotransferase; ornithinetransaminase
2-Oxoglutarate + Ornithine <=> H2O + L-Glutamate + H+ + 3,4-Dihydro-2H-Pyrrole-2-carboxylate
  L-ornithine:2-oxoglutarate aminotransferase, rxn00468; EC 2.6.1.13, 2.6.1.68; KEGG R00668; MetaCyc ORNITHINELYSINE-AMINOTRANSFERASE-RXN; also called L-ornithine(L-lysine):2-oxoglutarate-aminotransferase; L-ornithine:2-oxoglutarate-aminotransferase; lysine/ornithine:2-oxoglutarate aminotransferase; ornithine(lysine) aminotransferase
2-Oxoglutarate + N2-Succinyl-L-ornithine <=> L-Glutamate + N-Succinyl-L-glutamate 5-semialdehyde
  N2-succinyl-L-ornithine:2-oxoglutarate 5-aminotransferase, rxn02944; EC 2.6.1.13, 2.6.1.81; dG'0 -0.5 +/- 0.5 kcal/mol (eQuilibrator); KEGG R04217; MetaCyc SUCCORNTRANSAM-RXN; BiGG SOTA; Rhea 16953, 16954, 16955, 16956; also called 2-N-succinyl-L-ornithine:2-oxoglutarate 5-aminotransferase; AstC; N2-succinylornithine 5-aminotransferase; Ornithine aminotransferase
Ornithine + 2-Oxo acid <=> L-Glutamate5-semialdehyde + L-Amino acid
  L-Ornithine:2-oxo-acid aminotransferase, rxn05981; EC 2.6.1.13; KEGG R01343
2-Oxoglutarate + Ornithine <=> H2O + L-Glutamate + H+ + 1-Pyrroline-5-carboxylate
  L-ornithine:2-oxoglutarate aminotransferase, rxn15055; EC 2.6.1.13; dG'0 -2.1 +/- 0.8 kcal/mol (eQuilibrator); KEGG R00668
Ornithine + 2-Oxo-carboxylates <=> L-Glutamate5-semialdehyde + Amino-Acids-20
  ornithine delta-transaminase, rxn20494; EC 2.6.1.13; MetaCyc ORNITHINE--OXO-ACID-AMINOTRANSFERASE-RXN; also called L-ornithine 5-aminotransferase; L-ornithine aminotransferase; L-ornithine:2-oxo-acid aminotransferase; L-ornithine:alpha-ketoglutarate delta-aminotransferase
2-Oxoglutarate + Ornithine <=> L-Glutamate + L-Glutamate5-semialdehyde
  Ornithine--oxo-glutarate aminotransferase, rxn20496; EC 2.6.1.13; KEGG R00667; MetaCyc ORNITHINE-GLU-AMINOTRANSFERASE-RXN, ORNITHINE-GLU-AMINOTRANSFORASE-RXN; Rhea 25160, 25161, 25162, 25163; also called L-Ornithine:2-oxo-acid aminotransferase; ORNTA; ornithinetransaminase; obsolete duplicate of rxn00467, rxn33315
Ornithine + 2-Oxo-carboxylates <=> L-Glutamate5-semialdehyde + Amino-Acids-20
  Ornithine ketoacid aminotransferase, rxn28052; EC 2.6.1.13; MetaCyc ORNITHINE--OXO-ACID-AMINOTRANSFERASE-RXN; also called L-ornithine 5-aminotransferase; L-ornithine aminotransferase; L-ornithine:2-oxo-acid aminotransferase; L-ornithine:alpha-ketoglutarate delta-aminotransferase; obsolete duplicate of rxn20494
2-Oxoglutarate + N2-Succinyl-L-ornithine <=> L-Glutamate + N-Succinyl-L-glutamate 5-semialdehyde
  Ornithine ketoacid aminotransferase, rxn29001; EC 2.6.1.13, 2.6.1.81; dG'0 -0.5 +/- 0.5 kcal/mol (eQuilibrator); KEGG R04217; MetaCyc SUCCORNTRANSAM-RXN; BiGG SOTA; Rhea 16953, 16954, 16955, 16956; also called 2-N-succinyl-L-ornithine:2-oxoglutarate 5-aminotransferase; AstC; N2-succinyl-L-ornithine:2-oxoglutarate 5-aminotransferase; N2-succinylornithine 5-aminotransferase; obsolete duplicate of rxn02944, rxn32497, rxn33174
2-Oxoglutarate + N2-Succinyl-L-ornithine <=> L-Glutamate + N-Succinyl-L-glutamate 5-semialdehyde
  N2-succinyl-L-ornithine:2-oxoglutarate 5-aminotransferase, rxn32497; EC 2.6.1.13, 2.6.1.81; dG'0 -0.5 +/- 0.5 kcal/mol (eQuilibrator); KEGG R04217; MetaCyc SUCCORNTRANSAM-RXN; BiGG SOTA; Rhea 16953, 16954, 16955, 16956; also called 2-N-succinyl-L-ornithine:2-oxoglutarate 5-aminotransferase; AstC; N2-succinylornithine 5-aminotransferase; Ornithine aminotransferase; obsolete duplicate of rxn02944, rxn29001, rxn33174
2-Oxoglutarate + N2-Succinyl-L-ornithine <=> L-Glutamate + N-Succinyl-L-glutamate 5-semialdehyde
  N2-succinyl-L-ornithine:2-oxoglutarate 5-aminotransferase, rxn33174; EC 2.6.1.13, 2.6.1.81; dG'0 -0.5 +/- 0.5 kcal/mol (eQuilibrator); KEGG R04217; MetaCyc SUCCORNTRANSAM-RXN; BiGG SOTA; Rhea 16953, 16954, 16955, 16956; also called 2-N-succinyl-L-ornithine:2-oxoglutarate 5-aminotransferase; AstC; N2-succinylornithine 5-aminotransferase; Ornithine aminotransferase; obsolete duplicate of rxn02944, rxn29001, rxn32497
2-Oxoglutarate + Ornithine <=> L-Glutamate + L-Glutamate5-semialdehyde
  L-Ornithine:2-oxo-acid aminotransferase, rxn33315; EC 2.6.1.13; KEGG R00667; MetaCyc ORNITHINE-GLU-AMINOTRANSFERASE-RXN, ORNITHINE-GLU-AMINOTRANSFORASE-RXN; Rhea 25160, 25161, 25162, 25163; also called ORNTA; Ornithine--oxo-glutarate aminotransferase; ornithinetransaminase; obsolete duplicate of rxn00467, rxn20496
Ornithine + 4-methylthio 2-oxobutyrate <=> L-Methionine + L-Glutamate5-semialdehyde
  Ornithine ketoacid aminotransferase, rxn38905; EC 2.6.1.13; also called Ornithine aminotransferase; Ornithine--oxo-acid aminotransferase
Glyoxalate + Ornithine <=> Glycine + L-Glutamate5-semialdehyde
  Ornithine ketoacid aminotransferase, rxn38906; EC 2.6.1.13; also called Ornithine aminotransferase; Ornithine--oxo-acid aminotransferase
Pyruvate + Ornithine <=> L-Alanine + L-Glutamate5-semialdehyde
  Ornithine ketoacid aminotransferase, rxn38907; EC 2.6.1.13; also called Ornithine aminotransferase; Ornithine--oxo-acid aminotransferase
Ornithine + p-hydroxyphenylpyruvate <=> L-Tyrosine + L-Glutamate5-semialdehyde
  Ornithine ketoacid aminotransferase, rxn38908; EC 2.6.1.13; also called Ornithine aminotransferase; Ornithine--oxo-acid aminotransferase
L-Asparagine + 2-Oxo acid <=> 2-Oxosuccinamate + Amino acid
  L-Asparagine:2-oxo-acid aminotransferase, rxn05983; EC 2.6.1.14
L-Asparagine + 2-Oxo acid <=> 2-Oxosuccinamate + L-Amino acid
  L-Asparagine:2-oxo-acid aminotransferase, rxn05984; EC 2.6.1.14; KEGG R01346
L-Asparagine + 2-Oxo-carboxylates <=> 2-Oxosuccinamate + Amino-Acids-20
  asparagine-keto acid aminotransferase, rxn17651; EC 2.6.1.14; MetaCyc 2.6.1.14-RXN; also called L-asparagine:2-oxo-acid aminotransferase; asparagine-oxo-acid transaminase
Pyruvate + L-Glutamine <=> L-Alanine + 2-Oxoglutaramate
  L-Glutamine:pyruvate aminotransferase, rxn00415; EC 2.6.1.15; dG'0 -3.6 +/- 0.0 kcal/mol (openTECR); KEGG R00576; MetaCyc GLUTAMINE--PYRUVATE-AMINOTRANSFERASE-RXN; Rhea 10400, 10401, 10402, 10403; also called L-glutamine transaminase L; glutaminase II; glutamine-oxo-acid transaminase; glutamine-pyruvate transaminase
L-Glutamine + D-fructose-6-phosphate <=> L-Glutamate + D-Glucosamine phosphate
  L-glutamine:D-fructose-6-phosphate isomerase (deaminating), rxn00555; EC 2.6.1.16; dG'0 -4.7 +/- 0.6 kcal/mol (eQuilibrator); KEGG R00768; BiGG GF6PTA, GF6PTAr, GFA1; Rhea 13237, 13238, 13239, 13240; also called Glucosamine--fructose-6-phosphate aminotransferase (isomerizing); L-Glutamine:D-fructose-6-phosphate aminotransferase (hexose; L-glutamine:D-fructose-6-phosphate aminotransferase (hexose isomerizing); glucosamine--fructose-6-phosphate aminotransferase (isomerizing)
L-Glutamine + beta-D-Fructose 6-phosphate <=> L-Glutamate + D-Glucosamine phosphate
  L-glutamine:D-fructose-6-phosphate isomerase (deaminating), rxn15064; EC 2.6.1.16; dG'0 -6.0 +/- 0.7 kcal/mol (eQuilibrator); KEGG R00768; MetaCyc L-GLN-FRUCT-6-P-AMINOTRANS-RXN; also called D-fructose-6-phosphate amidotransferase; GlcN6P synthase; L-glutamine:D-fructose-6-phosphate aminotransferase (hexose isomerizing); glucosamine 6-phosphate synthase
L-Glutamine + D-fructose-6-phosphate <=> L-Glutamate + D-Glucosamine phosphate
  Glucosamine--fructose-6-phosphate aminotransferase (isomerizing), rxn32367; EC 2.6.1.16; dG'0 -4.7 +/- 0.6 kcal/mol (eQuilibrator); KEGG R00768; BiGG GF6PTA, GF6PTAr, GFA1; Rhea 13237, 13238, 13239, 13240; also called L-Glutamine:D-fructose-6-phosphate aminotransferase (hexose; L-glutamine:D-fructose-6-phosphate aminotransferase (hexose isomerizing); L-glutamine:D-fructose-6-phosphate isomerase (deaminating); glutamine-fructose-6-phosphate transaminase; obsolete duplicate of rxn00555, rxn32369, rxn32371
L-Glutamine + D-fructose-6-phosphate <=> L-Glutamate + D-Glucosamine phosphate
  Glucosamine--fructose-6-phosphate aminotransferase (isomerizing), rxn32369; EC 2.6.1.16; dG'0 -4.7 +/- 0.6 kcal/mol (eQuilibrator); KEGG R00768; BiGG GF6PTA, GF6PTAr, GFA1; Rhea 13237, 13238, 13239, 13240; also called L-Glutamine:D-fructose-6-phosphate aminotransferase (hexose; L-glutamine:D-fructose-6-phosphate aminotransferase (hexose isomerizing); L-glutamine:D-fructose-6-phosphate isomerase (deaminating); glutamine-fructose-6-phosphate transaminase; obsolete duplicate of rxn00555, rxn32367, rxn32371
L-Glutamine + D-fructose-6-phosphate <=> L-Glutamate + D-Glucosamine phosphate
  Glucosamine--fructose-6-phosphate aminotransferase (isomerizing), rxn32371; EC 2.6.1.16; dG'0 -4.7 +/- 0.6 kcal/mol (eQuilibrator); KEGG R00768; BiGG GF6PTA, GF6PTAr, GFA1; Rhea 13237, 13238, 13239, 13240; also called L-Glutamine:D-fructose-6-phosphate aminotransferase (hexose; L-glutamine:D-fructose-6-phosphate aminotransferase (hexose isomerizing); L-glutamine:D-fructose-6-phosphate isomerase (deaminating); glutamine-fructose-6-phosphate transaminase; obsolete duplicate of rxn00555, rxn32367, rxn32369
2-Oxoglutarate + N-Succinyl-L-2,6-diaminopimelate <=> L-Glutamate + N-Succinyl-L-2-amino-6-oxopimelate
  N-Succinyl-L-2,6-diaminoheptanedioate:2-oxoglutarate amino-transferase, rxn03087; EC 2.6.1.17; dG'0 0.1 +/- 0.0 kcal/mol (openTECR); KEGG R04475; MetaCyc SUCCINYLDIAMINOPIMTRANS-RXN; BiGG SDPTA; Rhea 11960, 11961, 11962, 11963; also called N-Succinyl-L-2,6-diaminoheptanedioate:2-ocoglytarate; N-Succinyl-L-2,6-diaminoheptanedioate:2-oxoglutarate; N-succinyl-L-2,6-diaminoheptanedioate:2-oxoglutarate aminotransferase; N-succinyl-L-diaminopimelic glutamic transaminase
L-Alanine + 3-Oxopropanoate <=> Pyruvate + beta-Alanine
  L-Alanine:3-oxopropanoate aminotransferase, rxn00656; EC 2.6.1.18; dG'0 1.0 +/- 0.0 kcal/mol (openTECR); KEGG R00907; MetaCyc 2.6.1.18-RXN; BiGG APATr, BALAAT; Rhea 14077, 14078, 14079, 14080; also called B-alanine-pyruvate aminotransferase; Beta-alanine--pyruvate aminotransferase; beta-alanine-alpha-alanine transaminase; beta-alanine-pyruvate aminotransferase
L-Alanine + 3-Oxo-2-methylpropanoate <=> Pyruvate + L-3-Amino-isobutyrate
  L-Alanine:3-oxopropanoate aminotransferase, rxn02925; EC 2.6.1.18; dG'0 0.4 +/- 0.5 kcal/mol (eQuilibrator); KEGG R04187
L-Alanine + 3-Oxopropanoate <=> Pyruvate + beta-Alanine
  L-alanine:3-oxopropanoate aminotransferase, rxn17652; EC 2.6.1.18; dG'0 1.0 +/- 0.0 kcal/mol (openTECR); KEGG R00907; MetaCyc 2.6.1.18-RXN; BiGG APATr, BALAAT; Rhea 14077, 14078, 14079, 14080; also called B-alanine-pyruvate aminotransferase; Beta-alanine--pyruvate aminotransferase; beta-alanine-alpha-alanine transaminase; beta-alanine-pyruvate aminotransferase; obsolete duplicate of rxn00656, rxn32229, rxn32234
L-Alanine + 3-Oxopropanoate <=> Pyruvate + beta-Alanine
  Beta-alanine--pyruvate aminotransferase, rxn32229; EC 2.6.1.18; dG'0 1.0 +/- 0.0 kcal/mol (openTECR); KEGG R00907; MetaCyc 2.6.1.18-RXN; BiGG APATr, BALAAT; Rhea 14077, 14078, 14079, 14080; also called B-alanine-pyruvate aminotransferase; L-Alanine:3-oxopropanoate aminotransferase; L-alanine:3-oxopropanoate aminotransferase; beta-alanine-alpha-alanine transaminase; obsolete duplicate of rxn00656, rxn17652, rxn32234
L-Alanine + 3-Oxopropanoate <=> Pyruvate + beta-Alanine
  Beta-alanine--pyruvate aminotransferase, rxn32234; EC 2.6.1.18; dG'0 1.0 +/- 0.0 kcal/mol (openTECR); KEGG R00907; MetaCyc 2.6.1.18-RXN; BiGG APATr, BALAAT; Rhea 14077, 14078, 14079, 14080; also called B-alanine-pyruvate aminotransferase; L-Alanine:3-oxopropanoate aminotransferase; L-alanine:3-oxopropanoate aminotransferase; beta-alanine-alpha-alanine transaminase; obsolete duplicate of rxn00656, rxn17652, rxn32229
2-Oxoglutarate + beta-Alanine <=> L-Glutamate + 3-Oxopropanoate
  beta-alanine:2-oxoglutarate aminotransferase, rxn00657; EC 2.6.1.19, 2.6.1.55; dG'0 -1.9 +/- 2.1 kcal/mol (dGPredictor); KEGG R00908; MetaCyc RXN-2901; Rhea 30699, 30700, 30701, 30702; also called 3-Aminopropanoate:2-oxoglutarate aminotransferase
2-Oxoglutarate + GABA <=> L-Glutamate + 4-Oxobutanoate
  4-aminobutanoate:2-oxoglutarate aminotransferase, rxn01204; EC 2.6.1.19; dG'0 1.6 +/- 0.6 kcal/mol (openTECR); KEGG R01648; MetaCyc GABATRANSAM-RXN; BiGG ABTA, ABTAr, UGA1; Rhea 23352, 23353, 23354, 23355; also called 4-aminobutyrate aminotransferase; 4-aminobutyrate transaminase; 4-aminobutyrate transaminase (2-oxoglutarate dependent); 4-aminobutyrate-2-ketoglutarate aminotransferase
2-Oxoglutarate + GABA <=> L-Glutamate + 4-Oxobutanoate
  GABA-oxoglutarate aminotransferase, rxn19742; EC 2.6.1.19; dG'0 1.6 +/- 0.6 kcal/mol (openTECR); KEGG R01648; MetaCyc GABATRANSAM-RXN; BiGG ABTA, ABTAr, UGA1; Rhea 23352, 23353, 23354, 23355; also called 4-Aminobutanoate:2-oxoglutarate aminotransferase; 4-aminobutanoate:2-oxoglutarate aminotransferase; 4-aminobutyrate aminotransferase; 4-aminobutyrate transaminase; obsolete duplicate of rxn01204, rxn27867
2-Oxoglutarate + beta-Alanine <=> L-Glutamate + 3-Oxopropanoate
  RXN-2901.m, rxn23816; EC 2.6.1.19, 2.6.1.55; dG'0 -1.9 +/- 2.1 kcal/mol (dGPredictor); KEGG R00908; MetaCyc RXN-2901; Rhea 30699, 30700, 30701, 30702; also called 3-Aminopropanoate:2-oxoglutarate aminotransferase; beta-alanine:2-oxoglutarate aminotransferase; obsolete duplicate of rxn00657, rxn28267
2-Oxoglutarate + GABA <=> L-Glutamate + 4-Oxobutanoate
  GABA transaminase, rxn27867; EC 2.6.1.19; dG'0 1.6 +/- 0.6 kcal/mol (openTECR); KEGG R01648; MetaCyc GABATRANSAM-RXN; BiGG ABTA, ABTAr, UGA1; Rhea 23352, 23353, 23354, 23355; also called 4-Aminobutanoate:2-oxoglutarate aminotransferase; 4-aminobutanoate:2-oxoglutarate aminotransferase; 4-aminobutyrate aminotransferase; 4-aminobutyrate transaminase; obsolete duplicate of rxn01204, rxn19742
2-Oxoglutarate + beta-Alanine <=> L-Glutamate + 3-Oxopropanoate
  RXN-2901.d, rxn28267; EC 2.6.1.19, 2.6.1.55; dG'0 -1.9 +/- 2.1 kcal/mol (dGPredictor); KEGG R00908; MetaCyc RXN-2901; Rhea 30699, 30700, 30701, 30702; also called 3-Aminopropanoate:2-oxoglutarate aminotransferase; beta-alanine:2-oxoglutarate aminotransferase; obsolete duplicate of rxn00657, rxn23816
2-Oxoglutarate + D-Alanine <=> Pyruvate + D-Glutamate
  D-Alanine:2-oxoglutarate aminotransferase, rxn00849; EC 2.6.1.21; dG'0 0.3 +/- 0.0 kcal/mol (openTECR); KEGG R01148; MetaCyc D-ALANINE-AMINOTRANSFERASE-RXN; BiGG ALATA_D; Rhea 15869, 15870, 15871, 15872; also called D-alanine aminotransferase; D-alanine transaminase; D-alanine-D-glutamate transaminase; D-amino acid aminotransferase
2-Oxoglutarate + D-Phenylalanine <=> Phenylpyruvate + D-Glutamate
  D-Phenylalanine:2-oxoglutarate aminotransferase, rxn01156; EC 2.6.1.21; dG'0 -0.0 +/- 0.0 kcal/mol (openTECR); KEGG R01582
D-Aspartate + 4-Hydroxy-2-oxoglutarate <=> Oxaloacetate + 4-Hydroxy-L-glutamate
  D-Aspartate:2-oxoglutarate aminotransferase, rxn03426; EC 2.6.1.21; dG'0 -0.0 +/- 0.5 kcal/mol (eQuilibrator); KEGG R05053
Pyruvate + D-Amino acid <=> D-Alanine + 2-Oxo acid
  D-alanine:2-oxo acid aminotransferase, rxn05982; EC 2.6.1.21; KEGG R01344; also called D-Amino acid:pyruvate aminotransferase
D-Ornithine + 2-Oxo acid <=> 2-Oxo-5-aminovalerate + D-Amino acid
  D-Ornithine:2-oxoglutarate aminotransferase, rxn06168; EC 2.6.1.21; KEGG R02459
2-Oxoglutarate + D-Lysine <=> 2-Oxo-6-aminocaproate + D-Amino acid
  D-Lysine:2-oxoglutarate aminotransferase, rxn06264; EC 2.6.1.21; not balanced as written (MI:C:-3/H:-4/O:-2/R:1|CI:1)
D-Arginine + 2-Oxo acid <=> 2-Oxo-5-guanidinopentanoate + D-Amino acid
  D-Arginine:2-oxoglutarate aminotransferase, rxn06281; EC 2.6.1.21; KEGG R02924
D-Alanine + Crosslinked peptideglycan <=> Murein
  D-Alanine:2-oxoglutarate aminotransferase, rxn06302; EC 2.6.1.21; not balanced as written (CPDFORMERROR)
2-Oxoglutarate + D-Lysine <=> L-Glutamate + 2-Oxo-6-aminocaproate
  D-Lysine:2-oxoglutarate aminotransferase, rxn11943; EC 2.6.1.21; Rhea 37587, 37588, 37589, 37590
D-Lysine + 2-Oxo acid <=> 2-Oxo-6-aminocaproate + D-Amino acid
  D-Lysine:2-oxocarboxylate aminotransferase, rxn11968; EC 2.6.1.21; KEGG R02851
2-Oxoglutarate + D-Alanine <=> Pyruvate + D-Glutamate
  D-alanine aminotransferase, rxn27773; EC 2.6.1.21; dG'0 0.3 +/- 0.0 kcal/mol (openTECR); KEGG R01148; MetaCyc D-ALANINE-AMINOTRANSFERASE-RXN; BiGG ALATA_D; Rhea 15869, 15870, 15871, 15872; also called D-Alanine:2-oxoglutarate aminotransferase; D-alanine transaminase; D-alanine-D-glutamate transaminase; D-alanine:2-oxoglutarate aminotransferase; obsolete duplicate of rxn00849, rxn27774
2-Oxoglutarate + D-Alanine <=> Pyruvate + D-Glutamate
  D-alanine aminotransferase, rxn27774; EC 2.6.1.21; dG'0 0.3 +/- 0.0 kcal/mol (openTECR); KEGG R01148; MetaCyc D-ALANINE-AMINOTRANSFERASE-RXN; BiGG ALATA_D; Rhea 15869, 15870, 15871, 15872; also called D-Alanine:2-oxoglutarate aminotransferase; D-alanine transaminase; D-alanine-D-glutamate transaminase; D-alanine:2-oxoglutarate aminotransferase; obsolete duplicate of rxn00849, rxn27773